Automatic matches of the figure's words to Homo sapiens gene names (unchecked): TFR2, HFE, TFRC, HNRNPA3, B2M, AGTR1, DAXX, ZEB2, ATRX, ZEB1, DLC1, CDH1, CTBP1, E2F4, BMI1

Caption: Molecular network analysis of the miR-200 family and potential molecular targets with Ingenuity pathway analysis (IPA).
Paper: The microRNA-200 family targets multiple non-small cell lung cancer prognostic markers in H1299 cells and BEAS-2B cells. MARICICA PACURARI, et al. Int J Oncol. 2013 Jul;43(2):548-560. PMC3775564, Figure 5
Pathway figure: Molecular network analysis of the miR-200 family and potential molecular targets with Ingenuity pathway analysis (IPA)
